CatSper and Two-Pore channels
Organism: Homo sapiens
Source: scConnect, family

Members (6):
CATSPER1, CATSPER2, CATSPER3, CATSPER4, TPCN1, TPCN2